Reaction: NADH + 3-dehydro-4alpha-methylzymosterol + CO2 = 4beta-carboxy-4alpha-methyl-5alpha-cholesta-8,24-dien-3beta-ol + NAD(+)
Mass and charge balanced.
Compounds:
- NADH (MNXM10; chebi:57945), C21H27N7O14P2, charge -2, SMILES NC(=O)C1=CN([C@@H]2O[C@H](COP(=O)([O-])OP(=O)([O-])OC[C@H]3O[C@@H](N4C=NC5=C4N=CN=C5N)[C@H](O)[C@@H]3O)[C@@H](O)[C@H]2O)C=CC1
- 3-dehydro-4alpha-methylzymosterol (MNXM1371246; chebi:136486), C28H44O, charge 0, SMILES CC(C)=CCC[C@@H](C)[C@H]1CC[C@H]2C3=C(CC[C@]12C)[C@@]1(C)CCC(=O)[C@@H](C)[C@@H]1CC3
- CO2 (MNXM13; chebi:16526), CO2, charge 0, SMILES O=C=O
- 4beta-carboxy-4alpha-methyl-5alpha-cholesta-8,24-dien-3beta-ol (MNXM747277; chebi:143574), C29H45O3, charge -1, SMILES CC(C)=CCC[C@@H](C)[C@H]1CC[C@H]2C3=C(CC[C@]12C)[C@@]1(C)CC[C@H](O)[C@](C)(C(=O)[O-])[C@@H]1CC3
- NAD(+) (MNXM8; chebi:57540), C21H26N7O14P2, charge -1, SMILES NC(=O)C1=CC=C[N+]([C@@H]2O[C@H](COP(=O)([O-])OP(=O)([O-])OC[C@H]3O[C@@H](N4C=NC5=C4N=CN=C5N)[C@H](O)[C@@H]3O)[C@@H](O)[C@H]2O)=C1

The same reaction in each source database:
- Rhea: 4beta-carboxy-4alpha-methyl-5alpha-cholesta-8,24-dien-3beta-ol + NAD(+) = 3-dehydro-4alpha-methylzymosterol + CO2 + NADH

Names: 3beta-hydroxysteroid-4beta-carboxylate 3-dehydrogenase (decarboxylating)
EC numbers: 1.1.1.417 (3beta-hydroxysteroid-4beta-carboxylate 3-dehydrogenase (decarboxylating))
Source identifiers: Rhea 60092
MetaNetX MNXR171439
